Organism: Thermus thermophilus (strain ATCC BAA-163 / DSM 7039 / HB27)

Member: Acyl carrier protein, gene acpP (TT_C0046), UniProt Q72LL3
  Location: Cytoplasm
  Function: Carrier of the growing fatty acid chain in fatty acid biosynthesis.
  Evidence for the pathway: by sequence model

Pathway: fatty acid biosynthesis (lipid metabolism) in Thermus thermophilus (strain ATCC BAA-163 / DSM 7039 / HB27).
